EC 1.5.8.4: dimethylglycine dehydrogenase (BRENDA) (part 1 of 2)
Reaction: N,N-dimethylglycine + electron-transfer flavoprotein + H2O = sarcosine + formaldehyde + reduced electron-transfer flavoprotein
Class: Oxidoreductases > Acting on the CH-NH group of donors > With a flavin or flavoprotein as acceptor
Synonyms: DMGDH, Me2GlyDH, mMe2GlyDH, N,N-dimethylglycine oxidase, pMe2GlyDH
BRENDA pathways: creatinine degradation
KEGG pathways: Glycine, serine and threonine metabolism
MetaCyc pathways: glycine betaine degradation II (mammalian)

Smith, L.T.; Pocard, J.A.; Bernard, T.; LeRudulier, D. Osmotic control of glycine betaine biosynthesis and degradation in Rhizobium meliloti (1988), J. Bacteriol., 170, 3142-3149.
Organisms: Sinorhizobium meliloti
Substrates and products: N,N-dimethylglycine + acceptor + H2O -> sarcosine + formaldehyde + reduced acceptor (acceptors: 2,6-dichlorophenolindophenol, phenazine methosulfate)

Porter, D.H.; Cook, R.J.; Wagner, C. Enzymatic properties of dimethylglycine dehydrogenase and sarcosine dehydrogenase from rat liver (1985), Arch. Biochem. Biophys., 243, 396-407.
Organisms: Rattus norvegicus
Natural substrates and products: N,N-dimethylglycine + tetrahydropteroylpentaglutamate + acceptor -> sarcosine + 5,10-methylene tetrahydropteroylpentaglutamate + reduced acceptor (during the reaction tightly bound tetrahydropteroylpentaglutamate is converted to 5,10-methylene tetrahydropteroylpentaglutamate); N,N-dimethylglycine + tetrahydropteroylpentaglutamate + acceptor -> sarcosine + 5,10-methylene tetrahydropteroylpentaglutamate + reduced acceptor (reaction of the choline degradation pathway)
Substrates and products: N,N-dimethylglycine + acceptor + H2O -> sarcosine + formaldehyde + reduced acceptor (acceptors: 2,6-dichlorophenolindophenol, phenazine methosulfate)
Cofactors: FAD (covalently bound); Tetrahydropteroylpentaglutamate
Inhibitors (-): Methoxyacetate (competitive inhibitor at low substrate concentrations)
KM: 0.05 mM for dimethylglycine
kcat: 0.14 s-1 for N,N-dimethylglycine
Specific activity: 0.268 µmol/min/mg
Localisation: mitochondrion
Source tissue: liver

Cook, R.J.; Misono, K.S.; Wagner, C. The amino acid sequences of the flavin-peptides of dimethylglycine dehydrogenase and sarcosine dehydrogenase from rat liver mitochondria (1985), J. Biol. Chem., 260, 12998-13002.
Organisms: Rattus norvegicus
Natural substrates and products: N,N-dimethylglycine + tetrahydropteroylpentaglutamate + acceptor -> sarcosine + 5,10-methylene tetrahydropteroylpentaglutamate + reduced acceptor (reaction of the choline degradation pathway)
Substrates and products: N,N-dimethylglycine + acceptor + H2O -> sarcosine + formaldehyde + reduced acceptor (acceptors: 2,6-dichlorophenolindophenol, phenazine methosulfate)
Cofactors: FAD (covalently bound)

Steenkamp, D.J.; Husain, M. The effect of tetrahydrofolate on the reduction of electron transfer flavoprotein by sarcosine and dimethylglycine dehydrogenases (1982), Biochem. J., 203, 707-715.
Organisms: Sus scrofa
Substrates and products: N,N-dimethylglycine + acceptor + H2O -> sarcosine + formaldehyde + reduced acceptor (acceptors: 2,6-dichlorophenolindophenol, phenazine methosulfate)
Cofactors: FAD (covalently bound)
Specific activity: 0.157-0.268 µmol/min/mg
Localisation: mitochondrion
Source tissue: liver
Subunits: x * 93000, SDS-PAGE
Molecular weight: 93000 Da (x * 93000, SDS-PAGE)

Wittwer, A.J.; Wagner, C. Identification of the folate-binding proteins of rat liver mitochondria as dimethylglycine dehydrogenase and sarcosine dehydrogenase. Flavoprotein nature and enzymatic properties of the purified proteins (1981), J. Biol. Chem., 256, 4109-4115.
Organisms: Rattus norvegicus
Substrates and products: epsilon-N-methyl-L-lysine + acceptor + H2O -> formaldehyde + L-lysine + reduced acceptor; N,N-dimethylglycine + acceptor + H2O -> sarcosine + formaldehyde + reduced acceptor (acceptors: 2,6-dichlorophenolindophenol, phenazine methosulfate); N,N-dimethylglycine + acceptor + H2O -> sarcosine + formaldehyde + reduced acceptor (bound tetrahydrofolate interacts directly with the enzyme and serves as an acceptor for the one-carbon unit produced during the oxidative demethylation of dimethylglycine); N-methyl-L-alanine + acceptor + H2O -> formaldehyde + L-alanine + reduced acceptor; sarcosine + acceptor + H2O -> glycine + formaldehyde + reduced acceptor
Cofactors: FAD (covalently bound)
Inhibitors (-): Dimethylthetin
Localisation: mitochondrion
Source tissue: liver

Wittwer, A.J.; Wagner, C. Identification of the folate-binding proteins of rat liver mitochondria as dimethylglycine dehydrogenase and sarcosine dehydrogenase. Purification and folate-binding characteristics (1981), J. Biol. Chem., 256, 4102-4108.
Organisms: Rattus norvegicus
Natural substrates and products: N,N-dimethylglycine + tetrahydropteroylpentaglutamate + acceptor -> sarcosine + 5,10-methylene tetrahydropteroylpentaglutamate + reduced acceptor (during the reaction tightly bound tetrahydropteroylpentaglutamate is converted to 5,10-methylene tetrahydropteroylpentaglutamate); N,N-dimethylglycine + tetrahydropteroylpentaglutamate + acceptor -> sarcosine + 5,10-methylene tetrahydropteroylpentaglutamate + reduced acceptor (reaction of the choline degradation pathway)
Substrates and products: N,N-dimethylglycine + acceptor + H2O -> sarcosine + formaldehyde + reduced acceptor (acceptors: 2,6-dichlorophenolindophenol, phenazine methosulfate)
Cofactors: FAD (covalently bound); Tetrahydropteroylpentaglutamate
Localisation: mitochondrion
Source tissue: liver
Subunits: x * 90000, SDS-PAGE
Molecular weight: 90000 Da (x * 90000, SDS-PAGE)

Cook, R.J.; Misono, K.S.; Wagner, C. Identification of the covalently bound flavin of dimethylglycine dehydrogenase and sarcosine dehydrogenase from rat liver mitochondria (1980), J. Biol. Chem., 259, 12475-12480.
Organisms: Rattus norvegicus
Natural substrates and products: N,N-dimethylglycine + tetrahydropteroylpentaglutamate + acceptor -> sarcosine + 5,10-methylene tetrahydropteroylpentaglutamate + reduced acceptor (reaction of the choline degradation pathway)
Substrates and products: N,N-dimethylglycine + acceptor + H2O -> sarcosine + formaldehyde + reduced acceptor (acceptors: 2,6-dichlorophenolindophenol, phenazine methosulfate)
Cofactors: FAD (covalently bound)
Localisation: mitochondrion
Source tissue: liver

Frisell, W.R.; Mackenzie, C.G. Sarcosine dehydrogenase and dimethylglycine dehydrogenase (rat liver, monkey liver) (1970), Methods Enzymol., 17A, 976-981.
Organisms: Macaca mulatta, Rattus norvegicus
Protein: monkey [Macaca mulatta]
Substrates and products: N,N-dimethylglycine + acceptor + H2O -> sarcosine + formaldehyde + reduced acceptor (acceptors: 2,6-dichlorophenolindophenol, phenazine methosulfate) [Rattus norvegicus, Macaca mulatta]
Metals and ions: Nonheme iron [Rattus norvegicus, Macaca mulatta]
Specific activity: 129 µmol/min/mg (potassium phosphate fraction) [Rattus norvegicus]
Localisation: mitochondrion [Rattus norvegicus, Macaca mulatta]
Source tissue: liver [Rattus norvegicus, Macaca mulatta]
pH optimum: 8.5-9 (dimethylglycine + phenazine methosulfate) [Rattus norvegicus, Macaca mulatta]
Storage: -4°C, lyophilized, 1 week [Rattus norvegicus, Macaca mulatta]
Purification: using ammonium sulfate treatment and dissolution in 7.5 mM potassium phosphate [Rattus norvegicus]

Frisell, W.R.; Mackenzie, C.G. Separation and purification of sarcosine dehydrogenase and dimethylglycine dehydrogenase (1962), J. Biol. Chem., 237, 94-98.
Organisms: Rattus norvegicus
Substrates and products: N,N-dimethylglycine + acceptor + H2O -> sarcosine + formaldehyde + reduced acceptor (acceptors: 2,6-dichlorophenolindophenol, phenazine methosulfate)
Metals and ions: Nonheme iron
Specific activity: 129 µmol/min/mg (potassium phosphate fraction)
Localisation: mitochondrion
Source tissue: liver
pH optimum: 8.5-9 (dimethylglycine + phenazine methosulfate)
Purification: using ammonium sulfate treatment and dissolution in 7.5 mM potassium phosphate

Wagner, C.; Briggs, W.T.; Cook, R.J. Covalent binding of folic acid to dimethylglycine dehydrogenase (1984), Arch. Biochem. Biophys., 233, 457-461.
Organisms: Rattus norvegicus
Natural substrates and products: N,N-dimethylglycine + tetrahydropteroylpentaglutamate + acceptor -> sarcosine + 5,10-methylene tetrahydropteroylpentaglutamate + reduced acceptor (during the reaction tightly bound tetrahydropteroylpentaglutamate is converted to 5,10-methylene tetrahydropteroylpentaglutamate); N,N-dimethylglycine + tetrahydropteroylpentaglutamate + acceptor -> sarcosine + 5,10-methylene tetrahydropteroylpentaglutamate + reduced acceptor (reaction of the choline degradation pathway); N,N-dimethylglycine + tetrahydropteroylpentaglutamate + acceptor -> sarcosine + 5,10-methylene tetrahydropteroylpentaglutamate + reduced acceptor (tetrahydropteroylpentaglutamate is used in vivo as an acceptor of the one-carbon group generated during the reaction)
Substrates and products: N,N-dimethylglycine + acceptor + H2O -> sarcosine + formaldehyde + reduced acceptor (acceptors: 2,6-dichlorophenolindophenol, phenazine methosulfate)
Cofactors: Tetrahydropteroylpentaglutamate
Localisation: mitochondrion
Source tissue: liver

Wittwer, A.J.; Wagner, C. Identification of folate binding protein of mitochondria as dimethylglycine dehydrogenase (1980), Proc. Natl. Acad. Sci. USA, 77, 4484-4488.
Organisms: Rattus norvegicus
Natural substrates and products: N,N-dimethylglycine + tetrahydropteroylpentaglutamate + acceptor -> sarcosine + 5,10-methylene tetrahydropteroylpentaglutamate + reduced acceptor (during the reaction tightly bound tetrahydropteroylpentaglutamate is converted to 5,10-methylene tetrahydropteroylpentaglutamate); N,N-dimethylglycine + tetrahydropteroylpentaglutamate + acceptor -> sarcosine + 5,10-methylene tetrahydropteroylpentaglutamate + reduced acceptor (reaction of the choline degradation pathway)
Substrates and products: N,N-dimethylglycine + acceptor + H2O -> sarcosine + formaldehyde + reduced acceptor (acceptors: 2,6-dichlorophenolindophenol, phenazine methosulfate)
Cofactors: FAD (covalently bound); Tetrahydropteroylpentaglutamate
Specific activity: 82.3 µmol/min/mg
Localisation: mitochondrion
Source tissue: liver
Subunits: x * 90000, SDS-PAGE
Molecular weight: 90000 Da (x * 90000, SDS-PAGE)
Purification: using gel filtration chromatography on Sephadex G-150, DEAE-cellulose chromatography, and affinity chromatography

Lang, H.; Polster, M.; Brandsch, R. Rat liver dimethylglycine dehydrogenase. Flavinylation of the enzyme in hepatocytes in primary culture and characterization of a cDNA clone (1991), Eur. J. Biochem., 198, 793-799.
Organisms: Rattus norvegicus
Protein: Dmgdh (Q63342)
Natural substrates and products: N,N-dimethylglycine + tetrahydropteroylpentaglutamate + acceptor -> sarcosine + 5,10-methylene tetrahydropteroylpentaglutamate + reduced acceptor (reaction of the choline degradation pathway)
Cofactors: FAD (covalently bound)
Localisation: mitochondrion
Source tissue: liver
Cloning: screening of a cDNA library prepared in Escherichia coli from rat liver polyA RNA in the plasmid vector peD-X

Lang, H.; Minaian, K.; Freudenberg, N.; Hoffmann, R.; Brandsch, R. Tissue specificity of rat mitochondrial dimethylglycine dehydrogenase expression (1994), Biochem. J., 299, 393-398.
Organisms: Rattus norvegicus
Cofactors: FAD (covalently bound)
Localisation: mitochondrion
Source tissue: brain (detectable levels of expression demonstrated at the RNA and protein level); heart (detectable levels of expression demonstrated at the RNA and protein level); kidney (predominant expression of the enzyme); liver (predominant expression of the enzyme); lung (detectable levels of expression demonstrated at the RNA and protein level); spleen (detectable levels of expression demonstrated at the RNA and protein level)

Otto, A.; Stoltz, M.; Sailer, H.; Brandsch, R. Biogenesis of the covalently flavinylated mitochondrial enzyme dimethylglycine dehydrogenase (1996), J. Biol. Chem., 271, 9823-9829.
Organisms: Rattus norvegicus
Cofactors: FAD (covalently bound); FAD (covalent attachment of FAD to the apoenzyme proceeds in vitro spontaneously and does not require a mitochondrial protein factor); Tetrahydropteroylpentaglutamate
Localisation: mitochondrion
Source tissue: liver

Brizio, C.; Otto, A.; Brandsch, R.; Passarella, S.; Barile, M. A protein factor of rat liver mitochondrial matrix involved in flavinylation of dimethylglycine dehydrogenase (2000), Eur. J. Biochem., 267, 4346-4354.
Organisms: Oryctolagus cuniculus, Rattus norvegicus
Cofactors: FAD [Rattus norvegicus]; FAD (mitochondrial matrix can stimulate the flavinylation of the enzyme synthesized in rabbit reticulocyte lysate as well as the 6-His-tagged enzyme purified by affinity chromatography, a matrix protein factor accelerates holoenzyme formation of dimethylglycine dehydrogenase, the matrix protein factor is different from the mitochondrial chaperones Hsp60 and Hsp 70) [Oryctolagus cuniculus]
Purification: of in vitro synthesized 6-His-dimethylglycine dehydrogenase on nickel chelating Sepharose [Rattus norvegicus]

Brizio, C.; Barile, M.; Brandsch, R. Flavinylation of the precursor of mitochondrial dimethylglycine dehydrogenase by intact and solubilised mitochondria (2002), FEBS Lett., 522, 141-146.
Organisms: Rattus norvegicus
Cofactors: FAD (the precursor form of the enzyme is a good substrate for mitochondria-assisted flavinylation reaction, flavinylation of precursor precedes polypeptide processing by the mitochondrial processing peptidase during the biogenesis of holo-enzyme)
Localisation: mitochondrion
Source tissue: liver

Brizio, C.; Brandsch, R.; Bufano, D.; Pochini, L.; Indiveri, C.; Barile, M. Over-expression in Escherichia coli, functional characterization and refolding of rat dimethylglycine dehydrogenase (2004), Protein Expr. Purif., 37, 434-442.
Organisms: Rattus norvegicus
Protein: male Wistar rats
Natural substrates and products: 5,10-methenyltetrahydrofolate + FADH2 -> 5,10-methylene tetrahydrofolate + FAD; N,N-dimethylglycine + H2O + FAD -> sarcosine + formaldehyde + FADH2
Substrates and products: N,N-dimethylglycine + H2O + oxidized 1-methoxy-5-methylphenazinium methylsulfate -> sarcosine + formaldehyde + reduced 1-methoxy-5-methylphenazinium methylsulfate; N,N-dimethylglycine + H2O + oxidized 2,6-dichlorophenolindophenol -> sarcosine + formaldehyde + reduced 2,6-dichlorophenolindophenol
Cofactors: FAD (absolutely required, covalently bound to the apoenzyme via a histidinyl(N3)-(8alpha)FAD linkage, cofactor-free apoenzyme shows 70% reduced activity compared to the holoenzyme); 1-methoxy-5-methylphenazinium methylsulfate can act as electron acceptor; 2,6-dichlorophenolindophenol can act as electron acceptor
KM: 0.05 mM for N,N-dimethylglycine (pH 7.0, 30°C, recombinant holoenzyme, 2 Km-values); 9.4 mM for N,N-dimethylglycine (pH 7.0, 30°C, recombinant holoenzyme, 2 Km-values)
Specific activity: 0.24 µmol/min/mg (purified recombinant enzyme from soluble fraction)
Localisation: mitochondrion
Source tissue: liver
Subunits: x * 90000, native enzyme, SDS-PAGE, x * 93000, recombinant enzyme, SDS-PAGE
Molecular weight: 90000 Da (x * 90000, native enzyme, SDS-PAGE, x * 93000, recombinant enzyme, SDS-PAGE); 93000 Da (x * 90000, native enzyme, SDS-PAGE, x * 93000, recombinant enzyme, SDS-PAGE)
pH optimum: 8.5 (recombinant and native enzyme)
Temperature optimum: 45 °C (recombinant and native enzyme)
Cloning: overexpression in Escherichia coli strain JM109 as N-terminally His-tagged enzyme being equally distributed in the soluble fraction and the insoluble inclusion body fraction
Purification: native enzyme from liver mitochondria, recombinant His-tagged enzyme from Escherichia coli 45fold by nickel affinity chromatography
Renaturation: refolding by 80fold dilution after solubilization from inclusion bodies by urea treatment, 50-60% reactivation yield, overview
Names used: Me2GlyDH

Brizio, C.; Brandsch, R.; Douka, M.; Wait, R.; Barile, M. The purified recombinant precursor of rat mitochondrial dimethylglycine dehydrogenase binds FAD via an autocatalytic reaction (2008), Int. J. Biol. Macromol., 42, 455-462.
Organisms: Rattus norvegicus
Protein: Dmgdh (Q63342)
Substrates and products: N,N-dimethylglycine + acceptor + H2O -> sarcosine + formaldehyde + reduced acceptor
Cofactors: FAD (FAD is covalently bound via an autocatalytic reaction)
Localisation: mitochondrion
Source tissue: liver
Molecular weight: 93000 Da (His-tagged mMe2GlyDH, SDS-PAGE); 94000 Da (His-tagged pMe2GlyDH, SDS-PAGE); 97410 Da (pMe2GlyDH, calculated from amino acid sequence)
Cloning: expressed in Escherichia coli BL21(DE3) cells as a C-terminally 6-His-tagged fusion protein which is predominantly in its apo form
Purification: Ni2+-Sepharose column chromatography
Names used: mMe2GlyDH (mature dimethylglycine dehydrogenase); pMe2GlyDH (precursor of dimethylglycine dehydrogenase)

Pyo, J.O.; Nah, J.; Kim, H.J.; Chang, J.W.; Song, Y.W.; Yang, D.K.; Jo, D.G.; Kim, H.R.; Chae, H.J.; Chae, S.W.; Hwang, S.Y.; Kim, S.J.; Kim, H.J.; Cho, C.; Oh, C.G.; Park, W.J.; Jung, Y.K. Protection of cardiomyocytes from ischemic/hypoxic cell death via Drbp1 and pMe2GlyDH in cardio-specific ARC transgenic mice (2008), J. Biol. Chem., 283, 30707-30714.
Organisms: Mus musculus
Protein: Dmgdh (Q9DBT9)
Inhibitors (-): the expressions of 23 genes, including the dimethylglycine dehydrogenase precursor pMe2GlyDH, are significantly down-regulated in the hearts of cardio-specific caspase recruitment domain transgenic mice. Caspase recruitment domain ARC may protect cardiomyocytes from hypoxic cell death by regulating its downstream, dimethylglycine dehydrogenase and developmentally regulated RNA-binding protein Drbp1

McAndrew, R.P.; Vockley, J.; Kim, J.J. Molecular basis of dimethylglycine dehydrogenase deficiency associated with pathogenic variant H109R (2008), J. Inherit. Metab. Dis., 31, 761-768.
Organisms: Homo sapiens
Substrates and products: N,N-dimethylglycine + ferricenium hexafluorophosphate + H2O -> sarcosine + formaldehyde + reduced ferricenium hexafluorophosphate
KM: 0.039 mM for N,N-dimethylglycine (and second value 15.4 mM, wild-type, pH 7.5, 25°C); 0.045 mM for N,N-dimethylglycine (and second value 1.10 mM, wild-type, presence of tetrahydrofolate, pH 7.5, 25°C); 1.1 mM for N,N-dimethylglycine (and first value 0.045 mM, wild-type, presence of tetrahydrofolate, pH 7.5, 25°C); 2.5-5 mM for N,N-dimethylglycine (mutant H109R, pH 7.5, 25°C); 15.4 mM for N,N-dimethylglycine (and first value 0.039 mM, wild-type, pH 7.5, 25°C)
kcat: 0.01 s-1 for N,N-dimethylglycine (mutant H109R, pH 7.5, 25°C); 0.225 s-1 for N,N-dimethylglycine (wild-type, presence of tetrahydrofolate, pH 7.5, 25°C); 0.3 s-1 for N,N-dimethylglycine (wild-type, pH 7.5, 25°C)
Specific activity: 0.0068 µmol/min/mg (mutant H109R, pH 7.5, 25°C); 0.165 µmol/min/mg (wild-type, pH 7.5, 25°C)
Variants: H109R (natural polymorphism identified in a dimethylglycine dehydrogenase-deficient patient. Mutant shows only 47% of the wild-type level of bound flavin, a 27fold decrease in specific activity and a 65fold increase in Km value)
Cloning: expression in Escherichia coli
Names used: DMGDH

Luka, Z.; Pakhomova, S.; Loukachevitch, L.V.; Newcomer, M.E.; Wagner, C. Folate in demethylation the crystal structure of the rat dimethylglycine dehydrogenase complexed with tetrahydrofolate (2014), Biochem. Biophys. Res. Commun., 449, 392-398 .
Organisms: Rattus norvegicus
Protein: Dmgdh (Q5RKL4), Dmgdh (Q63342)
Natural substrates and products: N,N-dimethylglycine + electron-transfer flavoprotein + H2O -> sarcosine + formaldehyde + reduced electron-transfer flavoprotein
Substrates and products: N,N-dimethylglycine + oxidized ferricenium hexafluorophosphate + H2O -> sarcosine + formaldehyde + reduced ferricenium hexafluorophosphate + H2O2
Cofactors: FAD; tetrahydrofolate
Localisation: mitochondrion
Subunits: x * 96000, calculated from amino acid sequence
Crystal structure: crystal structure of the recombinant mature and precursor forms of enzyme and the enzyme complexed with 5,6,7,8-tetrahydrofolate. Both forms reveal similar kinetic parameters and have the same tertiary structure fold with two domains formed by N- and C-terminal halves of the protein. The active center is located in the N-terminal domain while the tetrahydrofolate binding site is located in the C-terminal domain about 40 A from the isoalloxazine ring of FAD. The folate binding site is connected with the enzyme active center via an intramolecular channel. This suggests the possible transfer of the intermediate imine of dimethylglycine from the active center to the bound 5,6,7,8-tetrahydrofolate where they can react producing a 5,10-methylenetetrahydrofolate; recombinant mature and precursor forms, in complex with tetrahydrofolate. Both forms of DMGDH reveal similar kinetic parameters and have the same tertiary structure fold with two domains formed by N- and C-terminal halves of the protein. The active center is located in the N-terminal domain while the THF binding site is located in the C-terminal domain about 40 A from the isoalloxazine ring of FAD. The folate binding site is connected with the enzyme active center via an intramolecular channel; using 0.2 M K/Na-tartrate-20% (w/v) PEG 3350 for the mature enzyme or 0.2 M NaSCN-20% (w/v) PEG 3350-0.1 M Tris pH 7.5 for the precursor
Names used: DMGDH

Augustin, P.; Hromic, A.; Pavkov-Keller, T.; Gruber, K.; Macheroux, P. Structure and biochemical properties of recombinant human dimethylglycine dehydrogenase and comparison to the disease-related H109R variant (2016), FEBS J., 283, 3587-3603 .
Organisms: Homo sapiens
Protein: DMGDH (Q9UI17)
Natural substrates and products: N,N-dimethylglycine + 5,6,7,8-tetrahydrofolate + electron-transfer flavoprotein -> sarcosine + 5,10-methylenetetrahydrofolate + reduced electron-transfer flavoprotein (the enzyme takes part in choline degradation, one-carbon metabolism and electron transfer to the respiratory chain); N,N-dimethylglycine + FAD + H2O -> sarcosine + formaldehyde + FADH2
Substrates and products: N,N-dimethylglycine + 5,6,7,8-tetrahydrofolate + electron-transfer flavoprotein -> sarcosine + 5,10-methylenetetrahydrofolate + reduced electron-transfer flavoprotein (ferrocene or 2,6-dichlorophenolindophenol are used as artificial electron acceptor); N,N-dimethylglycine + ferricenium + H2O -> sarcosine + formaldehyde + ferrocene; N,N-dimethylglycine + H2O + ferrocene -> sarcosine + formaldehyde + ?; N,N-dimethylglycine + H2O + oxidized 2,6-dichlorophenolindophenol -> sarcosine + formaldehyde + reduced 2,6-dichlorophenolindophenol
Cofactors: FAD; FAD (flavoprotein); FAD (A280/A450 ratios of the highly pure protein fractions are between 14-16 and 20-25 for wild-type and mutant H109R, respectively. The redox potential for the reduction of FAD is -93 mV); tetrahydrofolate
KM: 0.3 mM for oxidized 2,6-dichlorophenolindophenol (wild-type, pH 7.8, 25°C); 0.3 mM for N,N-dimethylglycine (25°C, pH 7.8, artificial electron acceptor: 2,6-dichlorophenolindophenol, wild-type enzyme); 0.3 mM for N,N-dimethylglycine (wild type enzyme, with 2,6-dichlorophenolindophenol as cosubstrate, at 25°C and pH 7.8 in 50 mM HEPES/NaOH with 150 mM NaCl); 1.4 mM for Ferrocene (wild-type, pH 7.8, 25°C); 1.4 mM for N,N-dimethylglycine (25°C, pH 7.8, artificial electron acceptor: ferrocene, wild-type enzyme); 1.4 mM for N,N-dimethylglycine (wild type enzyme, with ferrocene as cosubstrate, at 25°C and pH 7.8 in 50 mM HEPES/NaOH with 150 mM NaCl); 4.7 mM for N,N-dimethylglycine (25°C, pH 7.8, artificial electron acceptor: 2,6-dichlorophenolindophenol, mutant enzyme H109R); 4.7 mM for N,N-dimethylglycine (mutant enzyme H109R, with 2,6-dichlorophenolindophenol as cosubstrate, at 25°C and pH 7.8 in 50 mM HEPES/NaOH with 150 mM NaCl); 4.7 mM for oxidized 2,6-dichlorophenolindophenol (mutant H109R, pH 7.8, 25°C); 32.2 mM for N,N-dimethylglycine (25°C, pH 7.8, artificial electron acceptor: ferrocene, mutant enzyme H109R); 32.2 mM for N,N-dimethylglycine (mutant enzyme H109R, with ferrocene as cosubstrate, at 25°C and pH 7.8 in 50 mM HEPES/NaOH with 150 mM NaCl); 32.2 mM for Ferrocene (mutant H109R, pH 7.8, 25°C)
kcat: 0.73 s-1 for oxidized 2,6-dichlorophenolindophenol (wild-type, pH 7.8, 25°C); 0.73 s-1 for N,N-dimethylglycine (wild type enzyme, with 2,6-dichlorophenolindophenol as cosubstrate, at 25°C and pH 7.8 in 50 mM HEPES/NaOH with 150 mM NaCl); 0.733 s-1 for N,N-dimethylglycine (25°C, pH 7.8, artificial electron acceptor: 2,6-dichlorophenolindophenol, wild-type enzyme); 1.5 s-1 for N,N-dimethylglycine (25°C, pH 7.8, artificial electron acceptor: 2,6-dichlorophenolindophenol, mutant enzyme H109R); 1.52 s-1 for N,N-dimethylglycine (mutant enzyme H109R, with 2,6-dichlorophenolindophenol as cosubstrate, at 25°C and pH 7.8 in 50 mM HEPES/NaOH with 150 mM NaCl); 1.52 s-1 for oxidized 2,6-dichlorophenolindophenol (mutant H109R, pH 7.8, 25°C); 3.55 s-1 for Ferrocene (wild-type, pH 7.8, 25°C); 3.55 s-1 for N,N-dimethylglycine (25°C, pH 7.8, artificial electron acceptor: ferrocene, wild-type enzyme); 3.55 s-1 for N,N-dimethylglycine (wild type enzyme, with ferrocene as cosubstrate, at 25°C and pH 7.8 in 50 mM HEPES/NaOH with 150 mM NaCl); 9.07 s-1 for N,N-dimethylglycine (mutant enzyme H109R, with ferrocene as cosubstrate, at 25°C and pH 7.8 in 50 mM HEPES/NaOH with 150 mM NaCl); 9.07 s-1 for Ferrocene (mutant H109R, pH 7.8, 25°C); 9.1 s-1 for N,N-dimethylglycine (25°C, pH 7.8, artificial electron acceptor: ferrocene, mutant enzyme H109R)
kcat/KM: 0.18 mM-1 s-1 for N,N-dimethylglycine (mutant enzyme H109R, with ferrocene as cosubstrate, at 25°C and pH 7.8 in 50 mM HEPES/NaOH with 150 mM NaCl); 0.18 mM-1 s-1 for Ferrocene (mutant H109R, pH 7.8, 25°C); 0.28 mM-1 s-1 for N,N-dimethylglycine (25°C, pH 7.8, artificial electron acceptor: ferrocene, mutant enzyme H109R); 0.32 mM-1 s-1 for N,N-dimethylglycine (25°C, pH 7.8, artificial electron acceptor: 2,6-dichlorophenolindophenol, mutant enzyme H109R); 0.33 mM-1 s-1 for N,N-dimethylglycine (mutant enzyme H109R, with 2,6-dichlorophenolindophenol as cosubstrate, at 25°C and pH 7.8 in 50 mM HEPES/NaOH with 150 mM NaCl); 0.33 mM-1 s-1 for oxidized 2,6-dichlorophenolindophenol (mutant H109R, pH 7.8, 25°C); 2.28 mM-1 s-1 for Ferrocene (wild-type, pH 7.8, 25°C); 2.28 mM-1 s-1 for N,N-dimethylglycine (wild type enzyme, with ferrocene as cosubstrate, at 25°C and pH 7.8 in 50 mM HEPES/NaOH with 150 mM NaCl); 2.43 mM-1 s-1 for oxidized 2,6-dichlorophenolindophenol (wild-type, pH 7.8, 25°C); 2.43 mM-1 s-1 for N,N-dimethylglycine (wild type enzyme, with 2,6-dichlorophenolindophenol as cosubstrate, at 25°C and pH 7.8 in 50 mM HEPES/NaOH with 150 mM NaCl); 2.44 mM-1 s-1 for N,N-dimethylglycine (25°C, pH 7.8, artificial electron acceptor: 2,6-dichlorophenolindophenol, wild-type enzyme); 2.54 mM-1 s-1 for N,N-dimethylglycine (25°C, pH 7.8, artificial electron acceptor: ferrocene, wild-type enzyme)
Function: malfunction (rare natural mutation H109R, causes dimethylglycine dehydrogenase deficiency leading to increased blood and urinary dimethylglycine concentrations); metabolism (the enzyme takes part in choline degradation, one-carbon metabolism and electron transfer to the respiratory chain)
Localisation: mitochondrial matrix; mitochondrion
Variants: H109R (rare natural variant, mutation leads to decreased protein stability, cofactor saturation, and substrate affinity); H109R (rare natural variant, suffers from decreased protein stability, cofactor saturation, and substrate affinity and causes dimethylglycine dehydrogenase deficiency leading to increased blood and urinary dimethylglycine concentrations); H109R (the mutation causes dimethylglycine dehydrogenase deficiency leading to increased blood and urinary dimethylglycine concentrations)
Thermal stability: 47 °C (melting point of mutant enzyme H109R); 47 °C (melting point, mutant H109R); 52 °C (melting temperature); 52 °C (melting point of wild-type enzyme); 52 °C (melting point, wild-type)
Crystal structure: crystallization of the wild-type enzyme and determination of the structure to 3.1A resolution, microbatch method using different commercial crystallization screens; microbatch method using 10% (w/v) PEG 20000 and 20% (v/v) PEG MME 550; wild-type, to 3.1 resolution
Cloning: development of an intracellular, heterologous expression system in Komagataella phaffii (formerly known as Pichia pastoris). Initial attempts to express the gene in Escherichia coli (BL21 DE3) yielded largely insoluble protein. The H109R variant is expressed in lower amounts compared to the wild-type enzyme; expressed in Komagataella phaffii KM71H cells; expression in Komagataella phaffii, i.e. Pichia pastoris
Purification: Ni-Sepharose 6 column chromatography and MonoQ column chromatography
Names used: DMGDH

Liu, G.; Hou, G.; Li, L.; Li, Y.; Zhou, W.; Liu, L. Potential diagnostic and prognostic marker dimethylglycine dehydrogenase (DMGDH) suppresses hepatocellular carcinoma metastasis in vitro and in vivo (2016), Oncotarget, 7, 32607-32616 .
Organisms: Homo sapiens
Protein: DMGDH (Q9UI17)
Natural substrates and products: N,N-dimethylglycine + electron-transfer flavoprotein + H2O -> sarcosine + formaldehyde + reduced electron-transfer flavoprotein
Function: metabolism (the phosphorylation of Akt-308/473 is significantly suppressed when the enzyme is overexpressed); physiological function (dimethylglycine dehydrogenase expression suppresses metastasis through the Akt signaling pathway); physiological function (DMGDH suppresses migration, invasion and metastasis both in vitro and in vivo. In a DMGDH over-expressing cell line, the phosphorylation of Akt-308/473 is significantly suppressed); physiological function (the enzyme suppresses metastasis in hepatocellular carcinoma)
Expression: down-regulated (enzyme expression is decreased in hepatocellular carcinoma); down-regulated (expression is decreased in hepatocellular carcinoma)
Localisation: mitochondrion
Source tissue: carcinoma cell (hepatocellular carcinoma); hepatocellular carcinoma cell; hepatoma cell; LM3 cell; SMMC-7721 cell
Application: diagnostics (the enzyme may be a valuable biomarker of hepatocellular carcinoma diagnosis); medicine (expression of DMGDH is decreased in hepatocellular carcinoma. the enzyme can be applied as valuable biomarker for both diagnosis and prognosis); medicine (the enzyme is biomarker for both diagnosis and prognosis for hepatocellular carcinoma); medicine (the enzyme may be a valuable biomarker of hepatocellular carcinoma diagnosis)
Names used: DMGDH

Yang, T.; Shao, Y.H.; Guo, L.Z.; Meng, X.L.; Yu, H.; Lu, W.D. Role of N,N-dimethylglycine and its catabolism to sarcosine in Chromohalobacter salexigens DSM 3043 (2020), Appl. Environ. Microbiol., 86, e01186 .
Organisms: Chromohalobacter salexigens, Chromohalobacter salexigens DSM 3043
Protein: ddhC (Q1QYW1) [Chromohalobacter salexigens, Chromohalobacter salexigens DSM 3043]
Substrates and products: N,N-dimethylglycine + electron-transfer flavoprotein + H2O <=> sarcosine + formaldehyde + reduced electron-transfer flavoprotein + H2O2 [Chromohalobacter salexigens, Chromohalobacter salexigens DSM 3043]; sarcosine + electron-transfer flavoprotein + H2O <=> glycine + formaldehyde + reduced electron-transfer flavoprotein + H2O2 [Chromohalobacter salexigens, Chromohalobacter salexigens DSM 3043]
Cofactors: FAD (noncovalently bound flavin adenine dinucleotide, purified protein shows the absorption spectrum of an oxidized flavoprotein, with maxima at 222, 275, 370, and 440 nm and one shoulder at around 470 nm) [Chromohalobacter salexigens]; NAD+ (Km value 0.8 mM, NAD+ is preferred over NADP+) [Chromohalobacter salexigens]; NADP+ (Km value 3.2 mM, NAD+ is preferred over NADP+) [Chromohalobacter salexigens]
Metals and ions: Ca2+ (2 mM, 12% increase in activity) [Chromohalobacter salexigens]; Na+, K+, Ca2+, Zn2+, Mn2+, Mg2+, Fe2+, and Co2+ display no or slightly inhibitory effects at 2 mM [Chromohalobacter salexigens]
Inhibitors (-): EDTA (2 mM, 33% inhibition) [Chromohalobacter salexigens]; Na+, K+, Ca2+, Zn2+, Mn2+, Mg2+, Fe2+, and Co2+ display no or slightly inhibitory effects at 2 mM [Chromohalobacter salexigens]
KM: 8.6 mM for N,N-dimethylglycine (pH 7.5, 60°C) [Chromohalobacter salexigens]; 14.65 mM for sarcosine (pH 7.5, 60°C) [Chromohalobacter salexigens]
kcat: 0.28 s-1 for sarcosine (pH 7.5, 60°C) [Chromohalobacter salexigens]; 0.32 s-1 for N,N-dimethylglycine (pH 7.5, 60°C) [Chromohalobacter salexigens]
Subunits: monomer (1 * 77200, SDS-PAGE, 1 * 78507, calculated from sequence) [Chromohalobacter salexigens]
Molecular weight: 79000 Da (gel filtration) [Chromohalobacter salexigens]
pH optimum: 7 [Chromohalobacter salexigens]
Temperature optimum: 60 °C [Chromohalobacter salexigens]
Temperature range: 70 °C (64% of maximum activity) [Chromohalobacter salexigens]
Cloning: expression in Escherichia coli [Chromohalobacter salexigens]
Names used: Csal_0990 [Chromohalobacter salexigens]; DdhC [Chromohalobacter salexigens]